Cdh19
Organism: Mus musculus

Ligands in cell-cell communication lists:
- Cdh6 (Cadherin-6): listed by NicheNet v1; predicted
- Otor (Otoraplin): listed by Cain 2020